Tramadol Action Action Pathway (SMP0000671, PW000648)

Organism: Homo sapiens
Category: Metabolite Pathway / Drug Action

Description:
Tramadol is an analgesic drug consisting of two enantiomer forms (+)-Tramadol and (-)-Tramadol. Both contribute to pain relief by inhibiting pain transmission in the spinal cord via different mechanisms. (+)-Tramadol is a selective agonist of the mu receptor (OP3) inhibiting serotonin reuptake, while (-)-Tramadol inhibits norepinephrine reuptake in the central nervous system. Although tramadol is structurally related to codeine and morphine, it’s affinity for the mu receptor compared to other opioids is significantly less. Therefore tramadol is used when treatment with strong opioids is not necessary since it’s pharmacodynamic and pharmacokinetic properties suggest the low likelihood of patients becoming dependent.

Proteins:
Sodium/potassium-transporting ATPase subunit alpha-3 (ATP1A3, P13637); Alpha-1A adrenergic receptor (ADRA1A, P35348); Glutamate [NMDA] receptor subunit 3A (GRIN3A, Q8TCU5); Sodium channel subunit beta-1 (SCN1B, Q07699); ATPase, (Na+)/K+ transporting, beta 4 polypeptide (B7ZKV8); Beta-endorphin (POMC, P01203); Sodium channel protein type 10 subunit alpha (SCN10A, Q9Y5Y9); Sodium/potassium-transporting ATPase subunit gamma (FXYD2, P54710); Sodium/potassium-transporting ATPase subunit beta-3 (ATP1B3, P54709); Sodium-dependent noradrenaline transporter (SLC6A2, P23975); Neuroendocrine convertase 2 (PCSK2, P16519); Neuronal acetylcholine receptor subunit alpha-4 (CHRNA4, P43681); Pro-opiomelanocortin (POMC, P01189); D(1A) dopamine receptor (DRD1, P21728); Neuronal acetylcholine receptor subunit beta-2 (CHRNB2, P17787); Sodium-dependent serotonin transporter (SLC6A4, P31645); Sodium/potassium-transporting ATPase subunit beta-1 (ATP1B1, P05026); Sodium/potassium-transporting ATPase subunit beta-2 (ATP1B2, P14415); Sodium/potassium-transporting ATPase subunit alpha-4 (ATP1A4, Q13733); Sodium/potassium-transporting ATPase subunit alpha-1 (ATP1A1, P05023); Voltage-dependent calcium channel subunit alpha-2/delta-2 (CACNA2D2, Q9NY47); Sodium-dependent dopamine transporter (SLC6A3, Q01959); Voltage-dependent P/Q-type calcium channel subunit alpha-1A (CACNA1A, O00555); Mu-type opioid receptor (OPRM1, P35372); Glutamate [NMDA] receptor subunit zeta-1 (GRIN1, Q05586); 5-hydroxytryptamine receptor 1A (HTR1A, P08908); Voltage-dependent L-type calcium channel subunit beta-1 (CACNB1, Q02641); Kv channel-interacting protein 2 (KCNIP2, Q9NS61); Glutamate [NMDA] receptor subunit epsilon-1 (GRIN2A, Q12879); Potassium voltage-gated channel subfamily D member 2 (KCND2, Q9NZV8); Sodium/potassium-transporting ATPase subunit alpha-2 (ATP1A2, P50993)

Metabolites:
Adenosine diphosphate; Adenosine triphosphate; Calcium; Dopamine; Norepinephrine; Phosphate; Potassium; Serotonin; Sodium; Tramadol; Water

Reactions:
1. Transport: Potassium [Cytoplasm] => Potassium [Extracellular Space]; transporter: Nicotinic Acetylcholine Receptor (CHRNB2, CHRNA4), Voltage Gated Potassium Channel (KCND2, KCNIP2)
2. Transport: Sodium [Extracellular Space] => Sodium [Cytoplasm]; transporter: Sodium channel (SCN10A, SCN1B), Nicotinic Acetylcholine Receptor (CHRNB2, CHRNA4)
3. Transport: Calcium [Extracellular Space] => Calcium [Cytoplasm]; transporter: L type Calcium channel (CACNA2D2, CACNB1, CACNA1A), Nicotinic Acetylcholine Receptor (CHRNB2, CHRNA4), Glutamate receptor ionotropic (GRIN3A, GRIN2A, GRIN1)
4. Transport: Norepinephrine => Norepinephrine [Extracellular Space]
5. Transport: Sodium [Extracellular Space] + Norepinephrine [Extracellular Space] => Norepinephrine + Sodium; transporter: Sodium-dependent noradrenaline transporter (SLC6A2)
6. Transport: Serotonin => Serotonin [Extracellular Space]
7. Transport: Sodium [Extracellular Space] + Serotonin [Extracellular Space] => Serotonin + Sodium; transporter: Sodium-dependent serotonin transporter (SLC6A4)
8. Transport: Sodium [Extracellular Space] + Dopamine [Extracellular Space] => Dopamine + Sodium; transporter: Sodium-dependent dopamine transporter (SLC6A3)
9. Transport: Dopamine => Dopamine [Extracellular Space]
10. Adenosine triphosphate [Neuron, Cytoplasm] + Water [Neuron, Cytoplasm] + 3 Sodium [Neuron, Cytoplasm] + 2 Potassium [Neuron, Extracellular Space] => Adenosine diphosphate [Neuron, Cytoplasm] + Phosphate [Neuron, Cytoplasm] + 3 Sodium [Neuron, Extracellular Space] + 2 Potassium [Neuron, Cytoplasm]; catalysed by Sodium/potassium ATPase (ATP1A3, ATP1A2, FXYD2, ATP1B3, ATP1A4, ATP1B2, ATP1B1, ATP1A1) in Cell Membrane; EC 3.6.3.9
11. Pro-opiomelanocortin (POMC) => Beta-endorphin (POMC); catalysed by Neuroendocrine convertase 2 (PCSK2); EC 3.4.21.94
12. Transport: Beta-endorphin (POMC) => Beta-endorphin (POMC) [Extracellular Space]

Regulation:
Activation (+): Norepinephrine activation of Alpha-1A adrenergic receptor; Alpha-1A adrenergic receptor (ADRA1A) [Cell Membrane]; Norepinephrine [Extracellular Space]
Activation (+): Dopamine activation of dopamine receptor; Dopamine [Extracellular Space]; D(1A) dopamine receptor (DRD1) [Cell Membrane]
Activation (+): Tramadol; Mu-type opioid receptor (OPRM1); Tramadol activation of Mu-type opioid receptor
Activation (+): Beta-Endorphin activation of Mu-Type Receptor; Beta-endorphin (POMC) [Extracellular Space]; Mu-type opioid receptor (OPRM1) [Cell Membrane]
Activation (+): Serotonin activate of 5-hydroxytryptamine receptor 1A; 5-hydroxytryptamine receptor 1A (HTR1A) [Cell Membrane]; Serotonin [Extracellular Space]

Linked pathways:
Beta-Endorphin activation of Mu-Type Receptor; Serotonin activate of 5-hydroxytryptamine receptor 1A; Norepinephrine activation of Alpha-1A adrenergic receptor; Dopamine activation of dopamine receptor; Tramadol activation of Mu-type opioid receptor

References:
PMID 9190321, PMID 9633738, PMID 10959067, PMID 9190323, PMID 12855342, PMID 15509185, PMID 7905839, PMID 7957926, PMID 7891175, PMID 11176968, PMID 10049321, PMID 8898206, PMID 1385409, PMID 1309651, PMID 7916667, PMID 9880589, PMID 10766861, PMID 10762351, PMID 9839820, PMID 16641997